Organism: Mus musculus

Receptors in cell-cell communication lists:
1. Pdgfra (Platelet-derived growth factor receptor alpha): listed by Baccin 2020, Cain 2020, CellChatDB v2, CellTalkDB, ConnectomeDB2025, Ding 2016, LIANA mouse consensus, NicheNet v1, OmniPath ligrecextra, Skelly 2018, Yuzwa 2016; PDGF signalling; secreted signaling; inferred from the human pair; stimulation; GrowthFactor; secreted ligand; curators' verdict: correct; PMID 15207812, 10806482, 11297552, 11342471, 21071413, 15207811, 20534510, 28267575, 18988627, 23331499, 9739761
2. Flt4 (Vascular endothelial growth factor receptor 3): listed by Baccin 2020, Cain 2020, CellTalkDB, Ding 2016, LIANA mouse consensus, NicheNet v1, OmniPath ligrecextra, Skelly 2018; stimulation; GrowthFactor; secreted ligand; curators' verdict: incorrect; PMID 17164762
3. Pdgfrb (Platelet-derived growth factor receptor beta): listed by Baccin 2020, Cain 2020, CellTalkDB, ConnectomeDB2025, LIANA mouse consensus, NicheNet v1, OmniPath ligrecextra, Skelly 2018; inferred from the human pair; predicted; stimulation; GrowthFactor; secreted ligand; curators' verdict: correct; PMID 7543232, 11870082, 19795151, 11297552, 23331499, 32196115
4. Kdr (Vascular endothelial growth factor receptor 2): listed by Baccin 2020, Cain 2020, Ding 2016, LIANA mouse consensus, NicheNet v1, OmniPath ligrecextra, Skelly 2018; stimulation; GrowthFactor; secreted ligand; curators' verdict: incorrect
5. Flt1 (Vascular endothelial growth factor receptor 1): listed by Cain 2020, LIANA mouse consensus, Skelly 2018
6. A0A0R4J0A4: listed by OmniPath ligrecextra; stimulation; PMID 32196115

Ligand: Pdgfc
Protein name: Platelet-derived growth factor C